Candidate Homo sapiens genes, from OCR of the figure and alias matching: TLR4, MYD88, TRAF3, TBK1, IRF3

Caption: Figure 3. TRIF-dependent (MYD88- independent) pathway.
Paper: Links between Toll-like receptor 4 and breast cancer. Abubakr Ahmed, et al. Oncoimmunology. 2013 Feb 1;2(2):e22945. PMC3601164, F3
Pathway figure: Links between Toll-like receptor 4 and breast cancer
